Organism: Homo sapiens
Source: scConnect, family

Members (4):
SLC17A1, SLC17A2, SLC17A3, SLC17A4

Category: Type I sodium-phosphate co-transporters